Actinorhodin-Intermediate-2 (cpd22298) in ModelSEED biochemistry

formula C30H44N3O16PR2S, charge 0; SMILES *[NH2+][C@@H](COP(=O)([O-])OCC(C)(C)[C@@H](O)C(=O)NCCC(=O)NCCSC(=O)CC(=O)CC(=O)CC(=O)CC(O)CC(=O)CC(=O)CC(C)=O)C(*)=O

Synonyms: 9-hydroxy-3,5,7,11,13,15-hexaoxohexadecanoyl-[PKS-acp]

MetaCyc Actinorhodin-Intermediate-2

Formed in:
- NADPH + 2 H+ + Actinorhodin-Intermediate-1 <=> NADP + Actinorhodin-Intermediate-2 (rxn26491, EC 1.3.1.-)
Consumed in:
- Actinorhodin-Intermediate-2 <=> 2 H2O + Actinorhodin-Intermediate-3 (rxn26492, EC 4.2.1.-)
- NADP + Actinorhodin-Intermediate-2 <=> NADPH + H+ + Hepta-oxo-hexadecanoyl-ACPs (rxn40813)